spheroide
KEGG ortholog K20676
Symbol: SPHEROIDE
EC: 3.4.21.-

[Pathways]
Toll and Imd signaling pathway (map04624)

[Genes in model organisms]
Drosophila melanogaster (fruit fly): sphe
